# DET1
Organism: Homo sapiens
Identifier: Q7L5Y6
Protein name: DET1 homolog

Regulation collected from pathway and interaction resources:
1. hsa-miR-155-5p targets the mRNA of DET1 [miRTarBase; PMID 18367535, 26497687]

Intercellular roles and location: intracellular